Organism: Escherichia coli K-12 MG1655
EC: 2.7.1.195
Location: Cell inner membrane; Multi-pass membrane protein
General function: Involved in transporter activity
Specific function: The phosphoenolpyruvate-dependent sugar phosphotransferase system (sugar PTS), a major carbohydrate active -transport system, catalyzes the phosphorylation of incoming sugar substrates concomitantly with their translocation across the cell membrane

Reactions
Protein EIIB N(pi)-phospho-L-histidine/cysteine + Sucrose => protein EIIB + sugar phosphate (PMID 22102590)
Protein N(pi)-phospho-L-histidine + Sugar <=> Protein histidine + Sugar phosphate (R03076)
Protein EIIA N(pi)-phospho-L-histidine + protein EIIB => protein EIIA + protein EIIB N(pi)-phospho-L-histidine/cysteine

Metabolites
2(alpha-D-Mannosyl)-D-glycerate; 2(alpha-D-Mannosyl-6-phosphate)-D-glycerate; Phosphoenolpyruvic acid; Pyruvic acid; Sucrose

Gene Ontology
Component: cell part; integral to membrane; intrinsic to membrane; membrane; membrane part
Function: carbohydrate transmembrane transporter activity; cation transmembrane transporter activity; cation:sugar symporter activity; ion transmembrane transporter activity; protein-N(PI)-phosphohistidine-sugar phosphotransferase activity; solute:cation symporter activity; substrate-specific transmembrane transporter activity; sugar:hydrogen symporter activity; transmembrane transporter activity; transporter activity
Process: carbohydrate transport; establishment of localization; phosphoenolpyruvate-dependent sugar phosphotransferase system; transport

References
PMID 9278503, PMID 15919996, PMID 16738553, PMID 8905232, PMID 9063979

Protein: Heat-responsive suppressor hrsA (hrsA, b0731, UniProt P54745); also called Putative PTS system EIIABC component, Phosphotransferase enzyme IIA component, PTS system EIIA component, Phosphotransferase enzyme IIB component, PTS system EIIB component, Permease IIC component, PTS system EIIC component